Uracil
Gallus gallus, Comparative Toxicogenomics Database, MeSH D014498

Effects on cell and tissue processes:
- [Thiram affects uracil metabolic process] which results in decreased abundance of Uracil, in Heart (PMID 36288636)
